Curated chemical-gene interactions, Comparative Toxicogenomics Database
Organism: organism not stated

Interactions in context:
- the compound binds to and results in decreased activity of ADRB3 protein (PMID 11577025, 12404226, 18820136)

Compound: L 748,337 (MeSH C120576)
